Activation, PPARα leads to Increase, cell proliferation (hepatocytes)
Key event relationship 2252, AOP-Wiki
Upstream event: Activation, PPARα
Downstream event: Increase, cell proliferation (hepatocytes)

Part of:
- PPARα activation leading to hepatocellular adenomas and carcinomas in rodents (AOP 37)